Organism: Sorghum bicolor (Sorghum) (Sorghum vulgare)

Sub-pathway: protein N(6)-(lipoyl)lysine from octanoyl-[acyl-carrier-protein]
Step 2 of 2: Lipoyl synthase, mitochondrial, gene LIP1 (Sb06g018660), UniProt C5Y9R0, EC 2.8.1.8
  [[Fe-S] cluster scaffold protein carrying a second [4Fe-4S](2+) cluster] + N(6)-octanoyl-L-lysyl-[protein] + 2 oxidized [2Fe-2S]-[ferredoxin] + 2 S-adenosyl-L-methionine + 4 H(+) = [[Fe-S] cluster scaffold protein] + N(6)-[(R)-dihydrolipoyl]-L-lysyl-[protein] + 4 Fe(3+) + 2 hydrogen sulfide + 2 5'-deoxyadenosine + 2 L-methionine + 2 reduced [2Fe-2S]-[ferredoxin] [RHEA:16585]
  Cofactors: [4Fe-4S] cluster
  Location: Mitochondrion
  Evidence for the pathway: by sequence model
Step 2 of 2: Lipoyl synthase, chloroplastic, gene LIP1P (Sb03g035760), UniProt C5XKZ1, EC 2.8.1.8
  [[Fe-S] cluster scaffold protein carrying a second [4Fe-4S](2+) cluster] + N(6)-octanoyl-L-lysyl-[protein] + 2 oxidized [2Fe-2S]-[ferredoxin] + 2 S-adenosyl-L-methionine + 4 H(+) = [[Fe-S] cluster scaffold protein] + N(6)-[(R)-dihydrolipoyl]-L-lysyl-[protein] + 4 Fe(3+) + 2 hydrogen sulfide + 2 5'-deoxyadenosine + 2 L-methionine + 2 reduced [2Fe-2S]-[ferredoxin] [RHEA:16585]
  Cofactors: [4Fe-4S] cluster
  Location: Plastid, chloroplast
  Evidence for the pathway: by sequence model

Pathway: protein lipoylation via endogenous pathway (protein modification) in Sorghum bicolor (Sorghum) (Sorghum vulgare).
